Operon: garD
Species: Escherichia coli K-12 MG1655
Database: RegulonDB 14.5
Location: 3275282-3276853, forward strand
Promoter sequences: the transcription start is the capital letter

Genes in order:
1. garD (b3128): galactarate dehydratase

Transcription units:
- garD, from promoter garDp; activated by CdaR. Weak evidence, PMID 10762278.
